SH2 domain-containing protein 1B
KEGG ortholog K07989
Symbol: SH2D1B, EAT2

## Pathways
- IgSF CAM signaling (map04517)
- Natural killer cell mediated cytotoxicity (map04650)

## Genes in model organisms
- Homo sapiens (human): SH2D1B
- Mus musculus (house mouse): Sh2d1b1, Sh2d1b2
- Rattus norvegicus (rat): Sh2d1b2, Sh2d1b
- Danio rerio (zebrafish): si:ch73-264p11.1

## References
- Morra M et al. Structural basis for the interaction of the free SH2 domain EAT-2 with SLAM receptors in hematopoietic cells. EMBO J 20:5840-52 (2001) doi:10.1093/emboj/20.21.5840
